Organism: Mus musculus

Receptors in cell-cell communication lists:
1. Ccr1 (C-C chemokine receptor type 1): listed by Baccin 2020, CellChatDB v2, CellTalkDB, ConnectomeDB2025; CCL signalling; secreted signaling; KEGG: mmu04060; Chemokine; secreted ligand; curators' verdict: correct; PMID 31551151, 14734772, 33640900, 9346309, 9886417, 12381680, 9558365, 10660125
2. Ccr2 (C-C chemokine receptor type 2): listed by Baccin 2020, CellChatDB v2; CCL signalling; secreted signaling; KEGG: mmu04060; Chemokine; secreted ligand; curators' verdict: correct; PMID 17364026
3. Ccr3 (Probable C-C chemokine receptor type 3): listed by Baccin 2020, CellChatDB v2; CCL signalling; secreted signaling; KEGG: mmu04060; Chemokine; secreted ligand; curators' verdict: not expressed
4. Ccr1l1 (C-C chemokine receptor 1-like protein 1): listed by CellChatDB v2; CCL signalling; secreted signaling; KEGG: mmu04060

Ligand: Ccl6
Protein name: C-C motif chemokine 6